Causal activity model. Organism: Homo sapiens.

1. activity of NT5C1A [PMID 11133996]
   is causally upstream of or within dAMP catabolic process [PMID 11133996]

2. activity of NT5C1A [PMID 11133996]
   is causally upstream of or within dGMP catabolic process [PMID 11133996]

3. activity of NT5C1A [PMID 11133996]
   is causally upstream of or within IMP catabolic process [PMID 11133996]

4. activity of NT5C1A [PMID 11133996]
   is causally upstream of or within AMP catabolic process [PMID 11133996]

5. 5'-nucleotidase activity, enabled by NT5C1A [PMID 11133996]

6. 5'-nucleotidase activity, enabled by NT5C1A [PMID 11133996]
Other statements:
- NT5C1A (located in cytosol) [PMID 11133996]

Gene products: NT5C1A

Model: NT5C1A (HGNC:17819)